ModelSEED biochemistry: compounds

fumigatol (cpd25908): formula C8H10O4, charge 0, mass 170.0; SMILES COc1c(O)cc(C)c(O)c1O; InChIKey FBRSHCVRTNPNES-UHFFFAOYSA-N; MetaCyc CPD-9934
pseuodisoeugenol (cpd25910): formula C11H11O3R, charge 0; SMILES *C(=O)Oc1ccc(OC)cc1/C=C/C; MetaCyc CPD-9946
epoxypseudoisoeugenol-2-methylbutyrate (cpd25912): formula C15H20O4, charge 0, mass 264.0; SMILES CCC(C)C(=O)Oc1ccc(OC)cc1C1OC1C; InChIKey VXWVNVFBEJTTKA-UHFFFAOYSA-N; synonyms epoxypseudoisoeugenol-2-methylbutanoate; MetaCyc CPD-9948; reaction: H+ + epoxypseudoisoeugenol-2-methylbutyrate => 2-Methylbutyrate + pseudoisoeugenol (rxn25505)
rhodoquinone-9 (cpd25916): formula C53H81NO3, charge 0, mass 779.0; SMILES COC1=C(N)C(=O)C(C)=C(C/C=C(\C)CC/C=C(\C)CC/C=C(\C)CC/C=C(\C)CC/C=C(\C)CC/C=C(\C)CC/C=C(\C)CC/C=C(\C)CCC=C(C)C)C1=O; InChIKey GCQAFBRARRTBAO-NSCWJZNLSA-N; synonyms RQ9; MetaCyc CPD-9967; reaction: H2O + NH3 + Ubiquinone-9 => CO2 + 7 H+ + rhodoquinone-9 (rxn25517)
hypusine (cpd25923): formula C10H25N3O3, charge 2, mass 233.0; SMILES [NH3+]CC[C@@H](O)C[NH2+]CCCC[C@H]([NH3+])C(=O)[O-]; InChIKey BZUIJMCJNWUGKQ-BDAKNGLRSA-P; synonyms N6-[(R)-4-amino-2-hydroxybutyl]-L-lysine; MetaCyc CPD-9974
2,3-dihydroxybenzoylglycine (cpd25925): formula C9H8NO5, charge -1, mass 211.0; SMILES O=C([O-])CNC(=O)c1cccc(O)c1O; InChIKey QEQVYIIYYNYLHC-UHFFFAOYSA-M; synonyms itoic acid; MetaCyc CPD-9983
agrobactin (cpd25928): formula C32H36N4O10, charge 0, mass 636.0; SMILES CC1OC(c2cccc(O)c2O)=NC1C(=O)N(CCCCNC(=O)c1cccc(O)c1O)CCCNC(=O)c1cccc(O)c1O; InChIKey BWPMKVHHFNGYEN-UHFFFAOYSA-N; MetaCyc CPD-9987
anguibactin (cpd25930): formula C15H17N4O4S, charge 1, mass 348.0; SMILES O=C([C@@H]1CSC(c2cccc(O)c2O)=N1)N(O)CCc1c[nH]c[nH+]1; InChIKey GBKVAPJMXMGXJK-NSHDSACASA-O; MetaCyc CPD-9990; reaction: N-hydroxyhistamine + DHB-thiazolinyl-PCP <=> ACP + anguibactin (rxn45653)
CPD-9998 (cpd25933): formula C5H11NO4P, charge -1, mass 181.0; SMILES CP(=O)([O-])CCC([NH3+])C(=O)[O-]; InChIKey IAJOBQBIJHVGMQ-UHFFFAOYSA-M; MetaCyc CPD-9998; reaction: Acetyl-CoA + CPD-9998 <=> CoA + H+ + N-Acetylphinothricin (rxn25530)
3,4-epoxy-3-methyl-1-butyl diphosphate (cpd25934): formula C6H12O8P2, charge -2, mass 276.0; SMILES CC1(CCCOP(=O)([O-])OP(=O)([O-])O)CO1; InChIKey KEDHOWKLEKLWTF-UHFFFAOYSA-L; synonyms EIPP; MetaCyc CPD0-1024
bromohydrin of isopentenyl pyrophosphate (cpd25935): formula C5H11BrO8P2, charge -2, mass 343.0; SMILES CC(O)(CBr)CCOP(=O)([O-])OP(=O)([O-])O; InChIKey YKAYCWPQDPILSA-UHFFFAOYSA-L; MetaCyc CPD0-1025
Glc-1-MeP (cpd25937): formula C7H14O9P, charge -1, mass 274.0; SMILES O=P([O-])(O)CO[C@H]1O[C@H](CO)[C@@H](O)[C@H](O)[C@H]1O; InChIKey WJEZSLBGCUKRIK-ZFYZTMLRSA-M; synonyms alpha-D-glucose 1-methylene-phosphonate; MetaCyc CPD0-1029
N2-hydroxyguanosine 5'-monophosphate (cpd25939): formula C10H13N5O9P, charge -1, mass 379.0; SMILES O=C1NC(=NO)[NH2+]c2c1ncn2[C@@H]1O[C@H](COP(=O)([O-])[O-])[C@@H](O)[C@H]1O; InChIKey SSIZKFAFDISVTQ-UUOKFMHZSA-M; MetaCyc CPD0-1034
N2-OH-GMP (cpd25940): formula C10H13N5O9P, charge -1, mass 381.0; SMILES O=C1NC(=NO)[NH2+]c2c1ncn2[C@@H]1O[C@H](COP(=O)([O-])[O-])[C@@H](O)[C@H]1O; InChIKey SSIZKFAFDISVTQ-UUOKFMHZSA-M; synonyms N2-hydroxyguanosine 5'-monophosphate; MetaCyc CPD0-1035
acivicin (cpd25941): formula C5H7ClN2O3, charge 0, mass 178.0; SMILES [NH3+]C(C(=O)[O-])C1CC(Cl)=NO1; InChIKey QAWIHIJWNYOLBE-UHFFFAOYSA-N; MetaCyc CPD0-1036
2-thiouridine 5'-triphosphate (cpd25942): formula C9H12N2O14P3S, charge -3, mass 500.0; SMILES O=c1ccn([C@@H]2O[C@H](COP(=O)([O-])OP(=O)([O-])OP(=O)([O-])O)[C@@H](O)[C@H]2O)c(=S)[nH]1; InChIKey KHYOUGAATNYCAZ-XVFCMESISA-K; MetaCyc CPD0-1037
thiourea dioxide (cpd25943): formula CH4N2O2S, charge 0, mass 108.0; SMILES NC(=[NH2+])S(=O)[O-]; InChIKey FYOWZTWVYZOZSI-UHFFFAOYSA-N; MetaCyc CPD0-1038
7-methylinosine (cpd25944): formula C11H14N4O5, charge 0, mass 282.0; SMILES C[n+]1cn([C@@H]2O[C@H](CO)[C@@H](O)[C@H]2O)c2[n-]cnc(=O)c21; InChIKey VJNXUFOTKNTNPG-IOSLPCCCSA-N; MetaCyc CPD0-1040
7-methylguanosine (cpd25945): formula C11H16N5O5, charge 1, mass 297.0; SMILES C[n+]1cn([C@@H]2O[C@H](CO)[C@@H](O)[C@H]2O)c2nc(N)[nH]c(=O)c21; InChIKey OGHAROSJZRTIOK-KQYNXXCUSA-O; synonyms 2-amino-9-(beta-D-ribofuranosyl)-7-methyl-6-oxo-6,9-dihydro-1H-purin-7-ium; 2-amino-9-[(2R,3R,4S,5R)-3,4-dihydroxy-5-(hydroxymethyl)tetrahydrofuran-2-yl]-7-methyl-6-oxo-6,9-dihydro-1H-purin-7-ium; N(7)-methylguanosine; N7-Methylguanosine; m7g; KEGG C20674; MetaCyc CPD0-1041; ChEBI 20794; reaction: H2O + 7-Methylguanosine 5'-phosphate => Phosphate + 7-methylguanosine (rxn40317)
1-methylinosine (cpd25946): formula C11H14N4O5, charge 0, mass 282.0; SMILES Cn1cnc2c(ncn2[C@@H]2O[C@H](CO)[C@@H](O)[C@H]2O)c1=O; InChIKey WJNGQIYEQLPJMN-IOSLPCCCSA-N; MetaCyc CPD0-1042
1-methylguanosine (cpd25947): formula C11H15N5O5, charge 0, mass 297.0; SMILES Cn1c(N)nc2c(ncn2[C@@H]2O[C@H](CO)[C@@H](O)[C@H]2O)c1=O; InChIKey UTAIYTHAJQNQDW-KQYNXXCUSA-N; synonyms N1-methylguanosine; MetaCyc CPD0-1043
formycin B (cpd25948): formula C10H10N4O5, charge 0, mass 266.0; SMILES O=C1N=CN=C2C1=NN=C2[C@H]1O[C@@H](CO)[C@H](O)[C@@H]1O; InChIKey GBQYHSLLQWEICU-ROUYLAABSA-N; MetaCyc CPD0-1045
UDP-[3-F]galactofuranose (cpd25954): formula C15H21FN2O16P2, charge -2, mass 568.0; SMILES O=c1ccn([C@@H]2O[C@H](COP(=O)([O-])OP(=O)([O-])O[C@H]3O[C@H]([C@H](O)CO)[C@H](F)[C@H]3O)[C@@H](O)[C@H]2O)c(=O)[nH]1; InChIKey ZZBVKPVPFCBGHX-NQQHDEILSA-L; MetaCyc CPD0-1053
AMP-PNP (cpd25955): formula C10H13N6O12P3, charge -4, mass 506.0; SMILES Nc1ncnc2c1ncn2[C@@H]1O[C@H](COP(=O)([O-])OP(=O)([O-])NP(=O)([O-])[O-])[C@@H](O)[C@H]1O; InChIKey PVKSNHVPLWYQGJ-KQYNXXCUSA-J; synonyms 5'-O-(hydroxy{[hydroxy(phosphonoamino)phosphoryl]oxy}phosphoryl)adenosine; AMPPNP; adenylyl-imidodiphosphate; beta,gamma-imidoadenosine 5'-triphosphate; MetaCyc CPD0-1054
ppGp (cpd25956): formula C10H12N5O14P3, charge -4, mass 523.0; SMILES Nc1nc2c(ncn2[C@@H]2O[C@H](COP(=O)([O-])OP(=O)([O-])O)[C@@H](OP(=O)([O-])[O-])[C@H]2O)c(=O)[nH]1; InChIKey HEYSFDAMRDTCJM-UUOKFMHZSA-J; MetaCyc CPD0-1055
diaminobiotin (cpd25957): formula C9H19N2O2S, charge 1, mass 218.0; SMILES [NH3+][C@@H]1[C@H](CCCCC(=O)[O-])SC[C@@H]1[NH3+]; InChIKey JKNCSZDPWAVQAI-ZKWXMUAHSA-O; MetaCyc CPD0-1057
N-methylvaline (cpd25958): formula C6H13NO2, charge 0, mass 131.0; SMILES C[NH2+][C@H](C(=O)[O-])C(C)C; InChIKey AKCRVYNORCOYQT-YFKPBYRVSA-N; synonyms N-methyl-L-valine; MetaCyc CPD0-1059
2,4,6-trimethylphenylglyoxal (cpd25959): formula C11H12O2, charge 0, mass 176.0; SMILES Cc1cc(C)c(C(=O)C=O)c(C)c1; InChIKey LZNXUVPRAIQAKY-UHFFFAOYSA-N; MetaCyc CPD0-1061
1-propylphosphonic acid (cpd25961): formula C3H8O3P, charge -1, mass 124.0; SMILES CCCP(=O)([O-])O; InChIKey NSETWVJZUWGCKE-UHFFFAOYSA-M; synonyms PPn; propanephosphonic acid; propylphosphonate; propylphosphonic acid; MetaCyc CPD0-1076
3-APPn (cpd25962): formula C3H10NO3P, charge 0, mass 139.0; SMILES [NH3+]CCCP(=O)([O-])O; InChIKey GSZQTIFGANBTNF-UHFFFAOYSA-N; synonyms (3-aminopropyl)phosphonate; 3-aminopropylphosphonate; 3-aminopropylphosphonic acid; MetaCyc CPD0-1077; reaction: Acetyl-CoA + 3-APPn <=> CoA + H+ + (2-acetamidopropyl)phosphonate (rxn43654)
PhPn (cpd25963): formula C6H6O3P, charge -1, mass 158.0; SMILES O=P([O-])(O)c1ccccc1; InChIKey QLZHNIAADXEJJP-UHFFFAOYSA-M; synonyms benzenephosphonic acid; phenylphosphonate; phenylphosphonic acid; MetaCyc CPD0-1078
L-Ala-D-Glu-meso-A2pm-D-Ala (cpd25967): formula C18H30N5O9, charge -1, mass 461.0; SMILES CC([NH3+])C(=O)NC(CCC(=O)NC(CCCC([NH3+])C(=O)[O-])C(=O)NC(C)C(=O)[O-])C(=O)[O-]; InChIKey VFGFFQOPKZHQLZ-UHFFFAOYSA-M; MetaCyc CPD0-1084
L-Ala-D-Glu-meso-A2pm-D-Ala-D-Ala (cpd25968): formula C21H35N6O10, charge -1, mass 532.0; SMILES C[C@H]([NH3+])C(=O)N[C@H](CCC(=O)N[C@@H](CCC[C@@H]([NH3+])C(=O)[O-])C(=O)N[C@H](C)C(=O)N[C@H](C)C(=O)[O-])C(=O)[O-]; InChIKey RALYHMDCAUUMJL-BPKMXRTBSA-M; synonyms L-Ala-gamma-D-Glu-meso-A2pm-D-Ala-D-Ala; L-alanyl-gamma-D-glutamyl-meso-2,6-diaminoheptanedioyl-D-alanyl-D-alanine; L-alanyl-gamma-D-glutamyl-meso-2,6-diaminopimeloyl-D-alanyl-D-alanine; MetaCyc CPD0-1085; reaction: H2O + two linked disacharide pentapeptide murein units (uncrosslinked, middle of chain) <=> L-Ala-D-Glu-meso-A2pm-D-Ala-D-Ala + a peptidoglycan dimer with pentapeptide stem (meso-diaminopimelate containing) (rxn42427)
glutaminyl-beta-ketophosphonate-adenosine (cpd25969): formula C16H24N7O8P, charge 0, mass 473.0; SMILES NC(=O)CC[C@H]([NH3+])C(=O)CP(=O)([O-])OC[C@H]1O[C@@H](n2cnc3c(N)ncnc32)[C@H](O)[C@@H]1O; InChIKey CJELOTFKVVIGSB-SWHQBSNRSA-N; MetaCyc CPD0-1086
L-idarate (cpd25970): formula C6H8O8, charge -2, mass 210.0; SMILES O=C([O-])[C@H](O)[C@@H](O)[C@H](O)[C@@H](O)C(=O)[O-]; InChIKey DSLZVSRJTYRBFB-ORZLYADOSA-L; synonyms L-idaric acid; MetaCyc CPD0-1090; ChEBI 21332; reaction: L-idarate <=> Glucarate (rxn26300)
D-idarate (cpd25971): formula C6H8O8, charge -2, mass 210.0; SMILES O=C([O-])[C@@H](O)[C@H](O)[C@@H](O)[C@H](O)C(=O)[O-]; InChIKey DSLZVSRJTYRBFB-MMPJQOAZSA-L; synonyms D-idaric acid; MetaCyc CPD0-1092
8-OH-dATP (cpd25972): formula C10H13N5O14P3, charge -3, mass 509.0; SMILES Nc1ncnc2c1[nH]c(=O)n2[C@@H]1O[C@H](COP(=O)([O-])OP(=O)([O-])OP(=O)([O-])O)[C@@H](O)[C@H]1O; InChIKey CAIHKAFUTAIAPY-UUOKFMHZSA-K; synonyms 8-hydroxy-dATP; MetaCyc CPD0-1093
8-OH-dADP (cpd25973): formula C10H12N4O11P2, charge -2, mass 429.0; SMILES O=c1[nH]cnc2c1[nH]c(=O)n2[C@H]1C[C@H](O)[C@@H](COP(=O)([O-])OP(=O)([O-])O)O1; InChIKey PCWQUKMTMIZTQK-KVQBGUIXSA-L; synonyms 8-oxo-dADP; MetaCyc CPD0-1094; reaction: Phosphate + H+ + 8-oxo-dAMP => H2O + 8-OH-dADP (rxn46608)
AThTP (cpd25974): formula C22H28N9O13P3S, charge -2, mass 753.0; SMILES Cc1ncc(C[n+]2csc(CCOP(=O)([O-])OP(=O)([O-])OP(=O)([O-])OC[C@H]3O[C@@H](n4cnc5c(N)ncnc54)[C@H](O)[C@@H]3O)c2C)c(N)n1; InChIKey FGOYXNBJKMNPDH-SAJUPQAESA-L; synonyms 5'-O-{[({[(2-{3-[(4-azaniumyl-2-methylpyrimidin-5-yl)methyl]-4-methyl-1,3-thiazol-3-ium-5-yl}ethoxy)phosphinato]oxy}phosphinato)oxy]phosphinato}adenosine; ATP-thiamine(2-); adenosine thiamine triphosphate; thiamine-ATP(2-); MetaCyc CPD0-1095; ChEBI 71393; reaction: ADP + TPP <=> Phosphate + AThTP (rxn26301)
Rieske Fe2S2 iron-sulfur cluster (cpd25976): formula Fe2N2R6S4, charge 0; SMILES *[S][Fe]1([S]*)[S][Fe]([N](*)*)([N](*)*)[S]1; synonyms Rieske [2Fe-2S] iron-sulfur cluster; Rieske type [2Fe-2S]; Rieske type [2Fe-2S] iron-sulfur cluster; a Rieske Fe2S2 iron-sulfur cluster; a Rieske [2Fe-2S] iron-sulfur cluster; a Rieske type [2Fe-2S]; a Rieske type [2Fe-2S] iron-sulfur cluster; MetaCyc CPD0-1098
2,5-dihydro-1H-pyrrole-2-carboxylic acid (cpd25979): formula C5H7NO2, charge 0, mass 113.0; SMILES O=C([O-])C1C=CC[NH2+]1; InChIKey OMGHIGVFLOPEHJ-UHFFFAOYSA-N; synonyms 3,4-Dehydroproline; 3,4-Didehydro-proline; 3,4-dehydro-DL-proline; 3,4-dehydroproline; 3-Pyrroline-2-carboxylic acid; MetaCyc CPD0-1103
1-carboxymethylpyridinium (cpd25980): formula C7H7NO2, charge 0, mass 137.0; SMILES O=C([O-])C[n+]1ccccc1; InChIKey GJJPLKJBULCRQI-UHFFFAOYSA-N; synonyms 2-pyridin-1-ium-1-ylacetic acid; MetaCyc CPD0-1105
D-sorbose-1-phosphate (cpd25983): formula C6H11O9P, charge -2, mass 260.0; SMILES O=C(COP(=O)([O-])[O-])[C@H](O)[C@@H](O)[C@H](O)CO; InChIKey ZKLLSNQJRLJIGT-PYWDMBMJSA-L; synonyms keto D-sorbose 1-phosphate; keto-D-sorbose 1-phosphate; MetaCyc CPD0-1116
d-NADH (cpd25984): formula C21H26N6O15P2, charge -2, mass 666.0; SMILES NC(=O)C1=CN([C@@H]2O[C@H](COP(=O)([O-])OP(=O)([O-])OC[C@H]3O[C@@H](n4cnc5c(=O)[nH]cnc54)[C@H](O)[C@@H]3O)[C@@H](O)[C@H]2O)C=CC1; InChIKey WXWNHSQIXJHVJY-NNYOXOHSSA-L; synonyms nicotinamide hypoxanthine dinucleotide; reduced nicotinamide hypoxanthine dinucleotide; MetaCyc CPD0-1117
7-deazaadenosine 5'-monophosphate (cpd25988): formula C11H14N4O7P, charge -1, mass 346.0; SMILES Nc1[nH+]cnc2c1ccn2[C@@H]1O[C@H](COP(=O)([O-])[O-])[C@@H](O)[C@H]1O; InChIKey OBKZXEICLJXEAO-KCGFPETGSA-M; synonyms TuMP; tubercidine 5'-monophosphate; MetaCyc CPD0-1138